ERK signaling pathway was hyperactivated in the patient's tumor tissue
Personalized prescription of imatinib in recurrent granulosa cell tumor of the ovary: case report. Elena V. Poddubskaya, et al. Cold Spring Harb Mol Case Stud. 2019 Apr;5(2):a003434. PMC6549576, F2

The ERK signaling pathway was hyperactivated in the patient's tumor tissue. Visualization was provided by the Oncobox software. The pathway is shown as an interacting network, where green arrows indicate activation, and red arrows indicate inhibition. The color depth of each node of the network corresponds to the logarithms of the case-to-normal (CNR) expression rate for each node, in which “normal” is a geometric average between normal tissue samples; the scale represents the extent of up-/down-regulation. The molecular targets of imatinib are shown by black arrows.

Candidate Homo sapiens genes, from OCR of the figure and alias matching: ZAP70, ATF1, CACNA1A, COL4A6, LAT, KIT, CSF1R, NTRK1, PTK2B, GRB2, RET, PDGFRA, PDGFRB, KRAS, DDR1, SRC, ADCY9, RAPGEF3, PRKAR1A, RAP1A, BRF1, ELK3, MYC, EGFR, JUN, SRF, PAX6, FOS, BAD, ELK1, HMGN1, PIK3R1
